Reaction catalysed:
- isoxazolin-5-one + O-acetyl-L-serine = 3-(5-oxoisoxazolin-4-yl)-L-alanine + acetate + H(+)
Rhea reactions: isoxazolin-5-one + O-acetyl-L-serine = 3-(5-oxoisoxazolin-4-yl)-L-alanine + acetate + H(+) (RHEA:39903)

This is EC 2.5.1.119, beta-(isoxazolin-5-on-4-yl)-L-alanine synthase.
Class: Transferases (EC 2.-.-.-) > Transferring alkyl or aryl groups, other than methyl groups (EC 2.5.-.-) > Transferring alkyl or aryl groups, other than methyl groups (EC 2.5.1.-)
Comments:
- 3-(5-oxoisoxazolin-4-yl)-L-alanine is an antifungal antibiotic produced by the bacterium Streptomyces platensis.
- The enzymes from the plants Lathyrus odoratus (sweet pea), L.sativus (grass pea) and Citrullus vulgaris (watermelon) that catalyze EC 2.5.1.118 also catalyze this reaction in vitro, but not in vivo.
- Closely related and possibly identical to EC 2.5.1.47 and EC 2.5.1.51.
